Reaction: D-fructose (MNXM1363862) = alpha-D-mannopyranose (MNXM1364106)
Mass and charge balanced.
Compounds:
- D-fructose (MNXM1363862; chebi:37721), C6H12O6, charge 0, SMILES OC[C@H]1OC(O)(CO)[C@@H](O)[C@@H]1O
- alpha-D-mannopyranose (MNXM1364106; chebi:28729), C6H12O6, charge 0, SMILES OC[C@H]1O[C@H](O)[C@@H](O)[C@@H](O)[C@@H]1O

The same reaction in each source database:
- ModelSEED: alpha-D-Mannose = D-Fructose

Names: D-mannose aldose-ketose-isomerase; R00877; mannose isomerase
EC numbers: 5.3.1.7 (mannose isomerase)
Source identifiers: ModelSEED rxn15085
MetaNetX MNXR173129
